TIMM13 (translocase of inner mitochondrial membrane 13 homolog (yeast))
Signalling relations curated in SPIKE. Organism: Homo sapiens.

Interacts with: CAB39 (Y2H) [PMID 17145710, 17353931]; ADRM1 (IP) [PMID 16990800]; RPA3 (Y2H) [PMID 17145710, 17353931]; CUL2 (Y2H) [PMID 17145710, 17353931]; HLA-B (Y2H) [PMID 17145710, 17353931]; TIMM8A (Y2H) [PMID 17145710, 17353931]; MOB4 (Y2H) [PMID 17145710, 17353931]; PRMT1 (IP) [PMID 16713569]; EPB41 (Y2H) [PMID 17145710, 17353931]; TIMM8B (Y2H) [PMID 17145710, 17353931]; RAD51 (IP) [PMID 17353931]; CDC34 (Y2H) [PMID 19549727]